MIR622 (Homo sapiens): relations recorded in Comparative Toxicogenomics Database

MIR622 is affected by Lactic Acid [PMID 30851411]; N-acetylsphingosine [PMID 20145152]; Resveratrol [PMID 20637737, 22016468, 26667767]; Silver [PMID 24974767]; acrolein [PMID 24812010]; arsenite(3-) [PMID 22728250]; bisphenol A [PMID 29275510]; cadmium dichloride [PMID 20145152]; cisplatin [PMID 20145152]; lipopolysaccharide [PMID 26667767]; progesterone [PMID 22950660]; valproic acid [PMID 29154799].